iECDH10B_1368: purine metabolism
Organism: Escherichia coli str. K-12 substr. DH10B
1 reaction and 1 gene.

1. Deoxyadenylate kinase (DADK_copy2), EC 2.7.4.11, 2.7.4.13, 2.7.4.3
   ATP + DAMP <=> ADP + DADP  (cytosol)
   Genes: adk
   Rhea 23100, 23103; KEGG R01547; MetaNetX MNXR96117